VX-agent
organism not stated, Comparative Toxicogenomics Database, MeSH C009680

VX-agent results in decreased activity of protein:
- ACHE (PMID 16914529)

Interactions in context:
- Obidoxime Chloride inhibits the reaction [VX-agent results in decreased activity of ACHE protein] (PMID 18588863)
- Pralidoxime Compounds inhibits the reaction [VX-agent results in decreased activity of ACHE protein] (PMID 18588863)
- RS194B inhibits the reaction [VX-agent results in decreased activity of ACHE protein modified form] (PMID 22960624)
- RS41A inhibits the reaction [VX-agent results in decreased activity of ACHE protein modified form] (PMID 22960624)
